# O157-antigen biosynthesis beta-1,3-glucosyltransferase
KEGG ortholog K23130
Symbol: wbdN

[Pathways]
- O-Antigen repeat unit biosynthesis (map00542)

[Functional classification]
- KEGG Orthology (KO) > Brite Hierarchies > Protein families: metabolism > Lipopolysaccharide biosynthesis proteins
- Lipopolysaccharide biosynthesis proteins > O-antigen repeat unit

[Cross-references]
- COG: COG0463
- CAZy: GT2

[References]
- Wang L and Reeves PR. Organization of Escherichia coli O157 O antigen gene cluster and identification of its specific genes. Infect Immun 66:3545-51 (1998) PMID:9673232
- Gao Y et al. Biochemical characterization of WbdN, a beta1,3-glucosyltransferase involved in O-antigen synthesis in enterohemorrhagic Escherichia coli O157. Glycobiology 22:1092-102 (2012) PMID:22556057
